ATAD5 (Homo sapiens): relations recorded in PhosphoSitePlus

ATAD5 has its phosphorylation controlled by CDK1 [PMID 18220336, 19276368, 21712546, 22115753, 23749302, 23836654 and 2 more].